saponin biosynthesis II

Organisms with evidence: Calendula officinalis
Source: MetaCyc

Identifier: PWY-5756
Synonyms: oleanolate glucuronide triterpene saponin biosynthesis; oleanolate glucuronide biosynthesis; triterpene saponin biosynthesis II
Pathway class: Triterpenoid Biosynthesis
Expected taxonomic range: Embryophyta
Expected taxonomic range: Embryophyta
References: PMID 2991440, 9543723, 1974618, 4828716

Summary:
Oleanolate, a common triterpene derived from β-amyrin, can be found in its free form in plants, but is also subject to glycosylation. Oleanolate and its derivatives have been detected in at least 120 species of plants and exhibit numerous biological activities that can contribute to plant defense and human health. Anti-ulcer [PMID 9543723], anti-nociceptive [PMID 1974618], anti-tumor [PMID 4828716], anti-viral [PMID 2991440] and other beneficial activities have all been attributed to oleanolic triterpene saponins.

During oleanolate glycosylation, sugar moieties are typically attached to the C-3 hydroxyl group or the C-28 on the carboxyl group of oleanolate [Szakiel05]. Oleanolate derivatives can be separated into two major classes, glucosides and glucuronides, based on the nature of the initial glycosylation they undergo. The first step in oleanolate glucoside synthesis occurs when glucose is added to the C-3 hydroxyl group. Subsequent addition of glucose and/or galactose residues at the C-3 or C-28 positions leads to the formation of at least seven additional glucosides in Calendula officinalis (marigold), but the biochemical steps involved have not been well characterized. Meanwhile, oleanolate glucuronides arise from the addition of a glucuronic acid to the C-3 hydroxyl group, catalyzed by oleanolate UDP glucuronosyltransferase. Further glucosylations on oleanolate 3-beta-D-glucuronoside generate at least five additional glucuronides in marigold [Wojciechowski75, Szakiel05].

Oleanolate glucuronides share some properties that distinguish them from their glucoside counterparts. For example, in feeding experiments, the rate of glucoside biosynthesis exceeds the rate of glucuronide biosynthesis [Szyja83] and the rates of glucuronide and glucoside biosynthesis are differentially affected by light, and the hormones auxin and cytokinin [Szakiel03]. In addition, oleanolate glucuronides can be passively and irreversibly transported into vacuoles, whereas oleanolate glucoside transport into vacuoles is active and reversible [Szakiel02]. Thus, oleanolate glucuronides appear to behave more like traditional secondary metabolites in this respect. And, although each compound may have unique biological activities, in general, glucuronides tend to have lower allelopathic, but higher antifungal and wormicidal activity than the oleanolate glucosides. These classes of compounds also have different patterns of distribution within the plants that may be linked to their different biological functions [Szakiel05].

Despite the prevalence of these compounds in the plant kingdom, much remains to be discovered about their biosynthesis. Currently, little is known about the reactions that occur to transform β-amyrin into oleanolate, but a hypothetical reduction series of beta-amyrin to erythrodiol to oleanolic aldehyde to oleanolate was proposed in Machaerium incorruptible [Alves66]. Downstream of oleanolate, the synthesis of glycosylated derivatives has been studied in the medicinal and ornamental plant marigold [Wojciechowski75, Szakiel05]. Immediately downstream of oleanolate, the enzyme responsible for the first committed step in oleanolate glucuronide biosynthesis, oleanolate UDP glucuronosyltransferase, has been partially purified and characterized in the microsomal fraction of marigold seedling extracts [Wojciechowski75]. The downstream enzymes that add additional galactose and glucose residues have not been well-characterized, but a series of feeding experiments have led to a proposed biosynthetic pathway for these oleanolate saponins. There is some evidence that the biosynthesis of these compounds occurs in several parts of the cell. For instance, the enzyme(s) responsible for the addition of UDP-glucose to the C28 carboxyl residue in oleanolate and its derivatives appear to reside in the cytoplasm based on subcellular fractionation results [Wojciechowski75]. Meanwhile, the addition of galactose and/or glucose residues to the glucuronic acid may be performed in the Golgi complex [Wojciechowski75]. Though the enzyme(s) responsible for these glycosylations have not been isolated, the reactions do appear to proceed in a somewhat fixed order; feeding experiments suggest that the glucose cannot be attached to the glucuronic acid prior to galactose addition [Wojciechowski75].

Oleanolate glucuronide synthesis can occur in the leaf, roots, and in suspension cultures, though some later glycosylation reactions are organ-specific [Szakiel05], and this process appears to go on throughout the life cycle of the plant [Szakiel02].

Reaction steps:
1. UDP-α-D-glucuronate + oleanolate => oleanolate 3 β-D-glucuronoside + UDP + H+ (EC 2.4.1.17; RXN-9000)
   enzyme: oleanolate UDP-glucuronosyltransferase, gene not recorded; activated by 2-mercaptoethanol, Triton X-100, ATP, UTP, L-dithiothreitol; inhibited by UDP
2. UDP-α-D-galactose + oleanolate 3 β-D-glucuronoside => H+ + UDP + oleanolate 3-beta-D-glucuronoside-(3,1)-galactoside (EC 2.4.1.-; RXN-9001)
   no enzyme is linked to this step in the database
3. UDP-α-D-glucose + oleanolate 3-beta-D-glucuronoside-(3,1)-galactoside => H+ + oleanolate-3-beta-D-glucuronoside-(3,1)-galactoside-(4,1)-glucoside + UDP (EC 2.4.1.-; RXN-9008)
   no enzyme is linked to this step in the database
4. UDP-α-D-glucose + oleanolate-3-beta-D-glucuronoside-(3,1)-galactoside-(4,1)-glucoside => oleanolate-3-beta-D-glucuronoside-(3,1)-galactoside-(4,1)-glucoside-28-glucoside + UDP (EC 2.4.1.-; RXN-9006)
   no enzyme is linked to this step in the database
5. UDP-α-D-glucose + oleanolate 3-beta-D-glucuronoside-(3,1)-galactoside => oleanolate 3-beta-D-glucuronoside-(3,1)-galactoside-28-glucoside + UDP (EC 2.4.1.-; RXN-9005)
   no enzyme is linked to this step in the database
   follows step 2
6. UDP-α-D-glucose + oleanolate 3 β-D-glucuronoside => oleanolate 3-β-D-glucuronoside-28-glucoside + UDP (EC 2.4.1.-; RXN-9002)
   no enzyme is linked to this step in the database
   follows step 1
7. UDP-α-D-galactose + oleanolate 3-β-D-glucuronoside-28-glucoside => H+ + oleanolate 3-beta-D-glucuronoside-(3,1)-galactoside-28-glucoside + UDP (EC 2.4.1.-; RXN-9004)
   no enzyme is linked to this step in the database
8. UDP-α-D-glucose + oleanolate 3-beta-D-glucuronoside-(3,1)-galactoside-28-glucoside => H+ + oleanolate-3-beta-D-glucuronoside-(3,1)-galactoside-(4,1)-glucoside-28-glucoside + UDP (EC 2.4.1.-; RXN-9007)
   no enzyme is linked to this step in the database
   follows step 5
